# carbon disulfide hydrolase
EC 3.13.1.5
Class: Hydrolases > Acting on carbon-sulfur bonds > Acting on carbon-sulfur bonds
Systematic name: carbon-disulfide hydrogen-sulfide-lyase (decarboxylating)
Also called: CS2 hydrolase (misleading); carbon disulfide lyase; CS2-converting enzyme; carbon disulphide-lyase (decarboxylating)

Reaction:
* carbon disulfide + 2 H2O = CO2 + 2 hydrogen sulfide (overall reaction)
* (1a) carbon disulfide + H2O = carbonyl sulfide + hydrogen sulfide
* (1b) carbonyl sulfide + H2O = CO2 + hydrogen sulfide

Reactions in KEGG:
* Carbon disulfide + 2 H2O <=> CO2 + 2 Hydrogen sulfide (R10538)
* Carbon disulfide + H2O <=> Carbonyl sulfide + Hydrogen sulfide (R10534)
* Carbonyl sulfide + H2O <=> CO2 + Hydrogen sulfide (R10535)

Substrates:
* carbon disulfide; H2O; carbonyl sulfide

Products:
* CO2; hydrogen sulfide; carbonyl sulfide

Comment:
* The enzyme contains Zn2+. The hyperthermophilic archaeon Acidianus sp. A1-3 obtains energy by the conversion of carbon disulfide to hydrogen sulfide, with carbonyl sulfide as an intermediate.

Orthologs:
* carbon disulfide hydrolase (csh, K20499)

History:
* EC 3.13.1.5 created 2013 as EC 4.4.1.27, transferred 2017 to EC 3.13.1.5

References:
* Smeulders MJ et al. Evolution of a new enzyme for carbon disulphide conversion by an acidothermophilic archaeon. Nature 478:412-6 (2011) PMID:22012399
